MNXR122195: reaction in the MetaNetX namespace

Reaction: bixin dialdehyde + 2 NAD(+) + 2 H2O = 2 NADH + 2 H(+) + Norbixin
Mass and charge balanced.
Compounds:
- bixin dialdehyde (MNXM10828; chebi:133327), C24H28O2, charge 0, SMILES CC(/C=C/C=O)=C\C=C\C(C)=C\C=C\C=C(C)\C=C\C=C(C)\C=C\C=O
- NAD(+) (MNXM8; chebi:57540), C21H26N7O14P2, charge -1, SMILES NC(=O)C1=CC=C[N+]([C@@H]2O[C@H](COP(=O)([O-])OP(=O)([O-])OC[C@H]3O[C@@H](N4C=NC5=C4N=CN=C5N)[C@H](O)[C@@H]3O)[C@@H](O)[C@H]2O)=C1
- H2O (WATER; mnx:WATER), H2O, charge 0, SMILES [H]O[H]
- NADH (MNXM10; chebi:57945), C21H27N7O14P2, charge -2, SMILES NC(=O)C1=CN([C@@H]2O[C@H](COP(=O)([O-])OP(=O)([O-])OC[C@H]3O[C@@H](N4C=NC5=C4N=CN=C5N)[C@H](O)[C@@H]3O)[C@@H](O)[C@H]2O)C=CC1
- H(+) (MNXM1; mnx:PROTON), H, charge 1, SMILES [H+]
- Norbixin (MNXM727519; chebi:7623), C24H28O4, charge 0, SMILES CC(/C=C/C=C(C)/C=C/C(=O)O)=C\C=C\C=C(C)\C=C\C=C(C)\C=C\C(=O)O
EC numbers: 1.2.1

The same reaction in each source database:
- MetaCyc RXN-8237: bixin aldehyde + 2 H2O + 2 NAD+ => norbixin + 2 NADH + 4 H+
- ModelSEED rxn46244: 2 H2O + 2 NAD + bixin aldehyde = 2 NADH + 4 H+ + Norbixin
